Reaction: 1,2-Diacyl-sn-glycerol(16:1(9Z)/16:0) (MNXM1091520) + Phosphatidylethanolamine(16:0/20:5(5Z,8Z,11Z,14Z,17Z)) (MNXM1093853) = Triacylglycerol (16:1(9Z)/16:0/20:5(5Z,8Z,11Z,14Z,17Z)) (MNXM1094193) + 1-hexadecanoyl-sn-glycero-3-phosphoethanolamine (MNXM32511)
Not balanced or not checked.

The same reaction in each source database:
- BiGG: 1-Acyl-sn-glycero-3-phosphoethanolamine (n-C16:0) + Triacylglycerol (16:1(9Z)/16:0/20:5(5Z,8Z,11Z,14Z,17Z)) = 1,2-Diacyl-sn-glycerol(16:1(9Z)/16:0) + Phosphatidylethanolamine(16:0/20:5(5Z,8Z,11Z,14Z,17Z))

Names: Phospholipid: diacylglycerol acyltransferase (16:1(9Z)/16:0/20:5(5Z,8Z,11Z,14Z,17Z))

Source identifiers: BiGG PLDAGAT_HDE_PALM_EPA_PE_10_c
MetaNetX MNXR161476
